Key steps in PUFA biosynthesis pathway
Where Biology Meets Engineering: Scaling Up Microbial Nutraceuticals to Bridge Nutrition, Therapeutics, and Global Impact. Ahmed M. Elazzazy, et al. Microorganisms. 2025 Mar;13(3). PMC11945976, F3

Key steps in PUFA biosynthesis pathway. Created with BioRender.com

Possible Homo sapiens genes, matched automatically to the figure's text: FAS, FASN, POLR3A, IGKV2D-19, GLUD1, UGDH, H6PD, CRYL1, TIMP1
